SARS-CoV-2 infection of olfactory epithelium leading to impaired olfactory function (short-term anosmia)
Adverse outcome pathway 394, AOP-Wiki. Short name: SARS-CoV-2 causes anosmia
OECD status: Under Development

Events in order:
1. Molecular initiating event: Binding to ACE2 [molecular level]
2. Key event: SARS-CoV-2 cell entry [cellular level]
3. Key event: Increased SARS-CoV-2 production [cellular level]
4. Key event: Sustentacular cells, decrease [cellular level]
5. Key event: olfactory sensory neurons, decrease [cellular level]
6. Key event: Olfactory epithelium degeneration [tissue level]
7. Adverse outcome: impaired olfactory function (anosmia) [organ level]

Causal links:
- Binding to ACE2 -> SARS-CoV-2 cell entry (adjacent)
- SARS-CoV-2 cell entry -> Increased SARS-CoV-2 production (adjacent)
- Increased SARS-CoV-2 production -> Sustentacular cells, decrease (adjacent)
- Sustentacular cells, decrease -> olfactory sensory neurons, decrease (adjacent)
- olfactory sensory neurons, decrease -> Olfactory epithelium degeneration (adjacent)
- Olfactory epithelium degeneration -> impaired olfactory function (anosmia) (adjacent)
- Sustentacular cells, decrease -> impaired olfactory function (anosmia) (non-adjacent)
- olfactory sensory neurons, decrease -> impaired olfactory function (anosmia) (non-adjacent)

Background:
AOP394 is developed as a part of the CIAO project, "Modelling the Pathogenesis of COVID-19 Using the Adverse Outcome Pathway (AOP)". The overall goal is to organize and understand the vast amount of data that is constantly evolving as a result of the COVID-19 pandemic and identify uncertainties and knowledge gaps that may be missing using the AOP framework. Many AOPs were developed in the CIAO project, each AOP focusing on a specific element of the SARS-COV-2 virus responses in humans.
AOP394 focuses on the short-term olfactory disfunction (anosmia) following binding of SARS-CoV-2 to ACE2 receptors in the sustencular cells of the olfactory epithelium.

Evidence for chemical initiation (Binding to ACE2):
Receptor recognition is an essential determinant of molecular level in this AOP. ACE2 was reported as an entry receptor for SARS-CoV-2. The viral entry process is mediated by the envelope-embedded surface-located spike (S) glycoprotein. Jun Lan and Walls, A.C et al (Nature 581, 215–220; Cell 180, 281–292) demonstrated a critical initial step of infection at the molecular level from the interaction of ACE2 and S protein. ACE2 has shown that receptor binding affinity to S protein is nM range. To elucidate the interaction between the SARS-CoV-2 RBD and ACE2 at a higher resolution, they also determined the structure of the SARS-CoV-2 RBD–ACE2 complex using X-ray crystallography. The expression and distribution of the ACE2 in human body may indicate the potential infection of SARS-CoV-2. Through the developed single-cell RNA sequencing (scRNA-Seq) technique and single-cell transcriptomes based on the public database, researchers analyzed the ACE2 RNA expression profile at single-cell resolution. High ACE2 expression was identified in type II alveolar cells (Zou, X. et al. Front. Med.2020)
SARS-CoV-2 belongs to the Coronaviridae family, which includes evolutionary related enveloped (+) strand RNA viruses of vertebrates, such as seasonal common coronaviruses, SARS-CoV and CoV-NL63, SARS-CoV (Kim Young Jun et al)
Human viruses strains | Genus | Major cell receptor | First report | Animal reservoir | Intermediate host | Pathology | Diagnostic test | Evidence
HCoV-NL63 | Alphacoronavirus | ACE2 | 2004 | Bat | Unknown | Mild respiratory tract illness | RT-PCR, IF, ELISA, WB | Strong
SARS-CoV | Betacoronavirus | ACE2 | 2003 | Bat | Pangolin | Severe acute respiratory syndrome | RT-PCR, IF, ELISA, WB | Strong
SARS-CoV-2 | Betacoronavirus | ACE2 | 2020 | Bat | Pangolin | Severe acute respiratory syndrome | RT-PCR, IF, ELISA, WB | Strong